Sevoflurane
organism not stated, Comparative Toxicogenomics Database, MeSH D000077149

Sevoflurane results in increased expression of protein:
- IL18, IL1B, NLRP3, PHLDA1, TRAF6 (PMID 36155068)

Sevoflurane results in increased expression of protein modified form:
- GSDMD (PMID 36155068)

Sevoflurane results in increased expression of mRNA:
- PHLDA1 (PMID 36155068)

Sevoflurane results in increased phosphorylation of protein:
- RAC1 (PMID 36155068)

Interactions in context:
- PHLDA1 protein promotes the reaction [Sevoflurane results in increased expression of and results in increased cleavage of CASP1 protein] (PMID 36155068)
- Sevoflurane results in increased expression of and results in increased cleavage of CASP1 protein (PMID 36155068)
- TRAF6 protein promotes the reaction [PHLDA1 protein promotes the reaction [Sevoflurane results in increased expression of and results in increased cleavage of CASP1 protein]] (PMID 36155068)
- PHLDA1 protein promotes the reaction [Sevoflurane results in increased expression of GSDMD protein modified form] (PMID 36155068)
- TRAF6 protein promotes the reaction [PHLDA1 protein promotes the reaction [Sevoflurane results in increased expression of GSDMD protein modified form]] (PMID 36155068)
- PHLDA1 protein promotes the reaction [Sevoflurane results in increased expression of IL18 protein] (PMID 36155068)
- TRAF6 protein promotes the reaction [PHLDA1 protein promotes the reaction [Sevoflurane results in increased expression of IL18 protein]] (PMID 36155068)
- PHLDA1 protein promotes the reaction [Sevoflurane results in increased expression of IL1B protein] (PMID 36155068)
- TRAF6 protein promotes the reaction [PHLDA1 protein promotes the reaction [Sevoflurane results in increased expression of IL1B protein]] (PMID 36155068)
- PHLDA1 protein promotes the reaction [Sevoflurane results in increased expression of NLRP3 protein] (PMID 36155068)
- TRAF6 protein promotes the reaction [PHLDA1 protein promotes the reaction [Sevoflurane results in increased expression of NLRP3 protein]] (PMID 36155068)
- PHLDA1 protein promotes the reaction [Sevoflurane results in increased expression of TRAF6 protein] (PMID 36155068)
- PHLDA1 protein promotes the reaction [Sevoflurane results in increased phosphorylation of RAC1 protein] (PMID 36155068)
- TRAF6 protein promotes the reaction [PHLDA1 protein promotes the reaction [Sevoflurane results in increased phosphorylation of RAC1 protein]] (PMID 36155068)

Effects on cell and tissue processes:
- PHLDA1 protein promotes the reaction [Sevoflurane results in increased negative regulation of cell population proliferation], in Neurons (PMID 36155068)
- Sevoflurane results in increased negative regulation of cell population proliferation, in Neurons (PMID 36155068)
- TRAF6 protein promotes the reaction [PHLDA1 protein promotes the reaction [Sevoflurane results in increased negative regulation of cell population proliferation]], in Neurons (PMID 36155068)
- PHLDA1 protein promotes the reaction [Sevoflurane results in increased positive regulation of pyroptosis], in Neurons (PMID 36155068)
- Sevoflurane results in increased positive regulation of pyroptosis, in Neurons (PMID 36155068)
- TRAF6 protein promotes the reaction [PHLDA1 protein promotes the reaction [Sevoflurane results in increased positive regulation of pyroptosis]], in Neurons (PMID 36155068)
